Ortholog: 2-keto-myo-inositol isomerase
KEGG ortholog K06606
Symbol: iolI
EC: 5.3.99.11

Reactions catalysed
  1-Keto-D-chiro-inositol <=> 2,4,6/3,5-Pentahydroxycyclohexanone (R09952)

Pathways
  Inositol phosphate metabolism (map00562)
  Metabolic pathways (map01100)
  Microbial metabolism in diverse environments (map01120)

Functional classification
  Enzymes > 5. Isomerases > 5.3  Intramolecular oxidoreductases > 5.3.99  Other intramolecular oxidoreductases > 5.3.99.11  2-keto-myo-inositol isomerase

Genes in model organisms
  Bacillus subtilis subsp. subtilis 168: iolI

Cross-references
  COG: COG1082

References
  Yoshida K et al. Genetic modification of Bacillus subtilis for production of D-chiro-inositol, an investigational drug candidate for treatment of type 2 diabetes and polycystic ovary syndrome. Appl Environ Microbiol 72:1310-5 (2006) doi:10.1128/AEM.72.2.1310-1315.2006
